Pathway: peptidoglycan biosynthesis
Organism: Clostridium botulinum (strain Alaska E43 / Type E3)

Class: Cell wall biogenesis

Member: D-alanine--D-alanine ligase, gene ddl (CLH_2823), UniProt B2UY33, EC 6.3.2.4
  2 D-alanine + ATP = D-alanyl-D-alanine + ADP + phosphate + H(+) [RHEA:11224]
  Cofactors: Mg(2+), Mn(2+)
  Location: Cytoplasm
  Function: Cell wall formation.
  Evidence for the pathway: by sequence model
Member: Phospho-N-acetylmuramoyl-pentapeptide-transferase, gene mraY (CLH_2208), UniProt B2V4V5, EC 2.7.8.13
  UDP-N-acetyl-alpha-D-muramoyl-L-alanyl-gamma-D-glutamyl-meso-2,6-diaminopimeloyl-D-alanyl-D-alanine + di-trans,octa-cis-undecaprenyl phosphate = di-trans,octa-cis-undecaprenyl diphospho-N-acetyl-alpha-D-muramoyl-L-alanyl-D-glutamyl-meso-2,6-diaminopimeloyl-D-alanyl-D-alanine + UMP [RHEA:28386]
  Cofactors: Mg(2+)
  Location: Cell membrane; Multi-pass membrane protein
  Evidence for the pathway: by sequence model
Member: UDP-N-acetylenolpyruvoylglucosamine reductase, gene murB (CLH_3093), UniProt B2UZY4, EC 1.3.1.98
  UDP-N-acetyl-alpha-D-muramate + NADP(+) = UDP-N-acetyl-3-O-(1-carboxyvinyl)-alpha-D-glucosamine + NADPH + H(+) [RHEA:12248]
  Cofactors: FAD
  Location: Cytoplasm
  Function: Cell wall formation.
  Evidence for the pathway: by sequence model
Member: UDP-N-acetylmuramate--L-alanine ligase, gene murC (CLH_0137), UniProt B2UXS3, EC 6.3.2.8
  UDP-N-acetyl-alpha-D-muramate + L-alanine + ATP = UDP-N-acetyl-alpha-D-muramoyl-L-alanine + ADP + phosphate + H(+) [RHEA:23372]
  Location: Cytoplasm
  Evidence for the pathway: by sequence model
Member: UDP-N-acetylmuramoylalanine--D-glutamate ligase, gene murD (CLH_0181), UniProt B2UXV7, EC 6.3.2.9
  UDP-N-acetyl-alpha-D-muramoyl-L-alanine + D-glutamate + ATP = UDP-N-acetyl-alpha-D-muramoyl-L-alanyl-D-glutamate + ADP + phosphate + H(+) [RHEA:16429]
  Location: Cytoplasm
  Function: Cell wall formation. Catalyzes the addition of glutamate to the nucleotide precursor UDP-N-acetylmuramoyl-L-alanine (UMA).
  Evidence for the pathway: by sequence model
Member: UDP-N-acetylglucosamine--N-acetylmuramyl-(pentapeptide) pyrophosphoryl-undecaprenol N-acetylglucosamine transferase, gene murG (CLH_0754), UniProt B2V1X5, EC 2.4.1.227
  di-trans,octa-cis-undecaprenyl diphospho-N-acetyl-alpha-D-muramoyl-L-alanyl-D-glutamyl-meso-2,6-diaminopimeloyl-D-alanyl-D-alanine + UDP-N-acetyl-alpha-D-glucosamine = di-trans,octa-cis-undecaprenyl diphospho-[N-acetyl-alpha-D-glucosaminyl-(1->4)]-N-acetyl-alpha-D-muramoyl-L-alanyl-D-glutamyl-meso-2,6-diaminopimeloyl-D-alanyl-D-alanine + UDP + H(+) [RHEA:31227]
  Location: Cell membrane; Peripheral membrane protein; Cytoplasmic side
  Evidence for the pathway: by sequence model
Member: Glutamate racemase, gene murI (CLH_0058), UniProt B2UX89, EC 5.1.1.3
  L-glutamate = D-glutamate [RHEA:12813]
  Evidence for the pathway: by sequence model
